MNXR110277: R06472

Reaction: H(+) + 5-Oxoavermectin ''2a'' aglycone + NADPH = Avermectin B2a aglycone + NADP(+)
Mass and charge balanced.

The same reaction in each source database:
- KEGG R06472: 5-Oxoavermectin ''2a'' aglycone + NADPH + H+ <=> Avermectin B2a aglycone + NADP+
- ModelSEED rxn04333 (R06472): NADPH + H+ + 5-Oxoavermectin ''2a'' aglycone = NADP + Avermectin B2a aglycone
